Inhibition, Calcineurin Activity leads to Interference, nuclear localization of NFAT
Key event relationship 1508, AOP-Wiki
Upstream event: Inhibition, Calcineurin Activity
Downstream event: Interference, nuclear localization of NFAT

Taxa (evidence): Homo sapiens (moderate), Mus musculoides (moderate)
Life stages: All life stages (high)
Sex: Unspecific (high)

Part of:
- Inhibition of Calcineurin Activity Leading to Impaired T-Cell Dependent Antibody Response (AOP 154)

Description:
The phosphatase activity of calcineurin (CN) is known to be inhibited by CN inhibitors (CNIs) such as FK506 and cyclosporin A (CsA) through the formation of complexes with immunophilins.
Immunophilins of FK506-binding protein (FKBP) and cyclophilin bind with CNIs FK506 and CsA to form complexes, which inhibit CN activity (Barik. 2006).
While FKBP12, FKBP12.6, FKBP13, and FKBP52 are all part of the FK506-binding FKBP family, FKBP12 has a significant involvement in the mechanism of action for FK506-induced immunosuppression (Siekierka et al. 1989, Kang et al. 2008).
FKBP12 is a 12-kDa protein localized in cytoplasm and has been isolated from Jurkat T-cells as a receptor that binds to FK506 (Bram et al. 1993). FKBP12 has an FK506-binding domain (FKBD) that comprises 108 amino acids, and is expressed in T cells, B cells, Langerhans cells, and mast cells (Siekierka et al. 1990, Panhans-Gross et al. 2001, Hultsch et al. 1991).
Cyclophilin and FKBP both exhibit peptidyl propyl isomerase (PPIase) activity, but inhibition of PPIase activity is not related to CN regulation.
CN is a heterodimer that comprises a catalytic subunit (CnA) and a Ca-binding regulatory subunit (CnB). CnA handles phosphatase activity as well as calmodulin binding, and CnB regulates intracellular calcium and CnA (Klee et al. 1988, Zhang et al. 1996). CnA is a 59kDa protein with a serine-threonine phosphatase domain.
CNI-immunophilin complexes such as FK506/FKBP complexes and cyclophilin/CsA complexes bind directly to CnA in the cell, causing steric hindrance of substrate binding to CN, which in turn inhibits phosphatase activity of CN (Schreiber and Crabtree 1992, Liu et al. 1993, Bierer et al. 1993, Bram et al. 1993, Rao et al. 1997, Liu et al. 1991).
The nuclear factor of activated T cells (NFAT) is a substrate of CN (Rao et al. 1997).
When T-cell activation takes place, T-cell–receptor-mediated stimulus increases the intracellular concentration of calcium and activates CnB, which subsequently induces CnA phosphatase activation, leading to dephosphorylation of NFAT. In that process, dephosphorylated SP motifs expose the nuclear localization signal (NLS) and cover nuclear export signal (NES), thereby promoting nuclear localization of NFAT (Matsuda and Koyasu 2000, Zhu and McKeon 1999).
When CN activity is inhibited by the binding of immunophilin complexes, dephosphorylation does not occur in NFAT, thereby resulting in nuclear export.

Biological plausibility:
The molecular structures and functions of CN and NFAT are based on sufficient scientific evidence as mentioned above The known mechanisms for inhibition of CN phosphatase activity by FK506, CsA, or other CNIs are initiated by the formation of complexes with their respective immunophilin species. Immunophilins are general classes of proteins that exhibit PPlase activity, but the isomerase activity per se is not relevant for CN activity indicating that the latter is affected by the molecular structure of the complex (Schreiber and Crabtree 1992, Liu et al. 1993, Bierer et al. 1993, Bram et al. 1993, Rao et al. 1997, Liu et al. 1991).
As mentioned above, inhibition of CN phosphatase activity interferes with the dephosphorylation of NFAT, which leads to the suppression of its nuclear localization.

Empirical evidence:
Much experimental data is available that supports the inhibition of CN activity induced by CNI/immunophilin complexes, which subsequently suppress nuclear localization of NFAT. In addition, CN phosphatase activity is inhibited by 24 hours treatment with CNI of FK506 and CsA with IC50 values of 0.5 and 5 nM, respectively (Fruman et al.1992).
Also, concentration-dependent reduction of in vitro nuclear localization of NFAT was evident using imaging flowcytometry at the maximum concentration of 1 µM with minimal concentration of 0.1nM (Jurkat human T cell line) or 10nM (T cells from whole blood) after 2 hours treatment of tacrolimus (Maguire et al. 2013). Interference with translocation of NFAT to the nucleus is also detected using gel mobility shift assay to test nuclear extracts and cytoplasmic extracts, in which the examined concentration of FK506 was 10ng/mL (Flanagan et al. 1991).
These findings show that dose responses and temporality of MIE and KE1 seem to be the same.

Uncertainties and inconsistencies:
CN and NFAT are expressed in T cells and other immune cells including B cells, DC, and NKT cells and related to cytokine productions from these immune cells. Also, expression of IL-2 receptors (IL-2R) in DCs are lowered due to the inhibition of CN phosphatase activity by CNI treatment. Of these, reduced production of IL-2 and IL-4 from T cells plays a major role in suppression of TDAR due to lower proliferation, differentiation, and class switching of B cells. There have been no reports of CNI-induced reduction of cytokines other than IL-2 and IL-4 or reduced expression of IL-2R resulting in TDAR suppression.
FKBP12, a specific immunophilin that binds with FK506, is also an accessory molecule that binds to IP3 and Ryanodine receptors, both of which occur in Ca channels located on the membrane of the endoplasmic reticulum and participate in the regulation of intracellular Ca concentration. When binding with FK506, FKBP12 leaves these receptors to increase the influx of Ca2+ from the endoplasmic reticulum to cytoplasm, which should increase CN activity. Treatment with FK506, however, suppresses NFAT nuclear localization. In addition, FKBP12-knock out mice show no changes in immune function, including T-cell function. These facts suggest that the inhibition of CN-NFAT systems induced by FK506 treatment results from direct inhibition of CN phosphatase activity by FK506/FKBP12 complexes and not by affecting Ryanodine and IP3 receptors associated with FKBP12.

Known modulating factors:
At present, no evidence is found.

Response-response relationship:
MIE:
Dose-response analysis of the effects of FK506 on CN phosphatase activity in mast cell-derived KiSVMC4W cells transfected with human FKBP12 cDNA showed that increased expression of FKBP12 resulted in a greater than ten-fold increase in sensitivity to FK506-mediated inhibition, as indicated by an IC50 value of roughly 2 nM with linear inverse dose-response curve after 1 hour incuvation (Fruman et al.1995). Another phosphatase assay showed that FK506 inhibition of CN activity was concentration-dependent reverse sigmoidal and that IC50 values for CN inhibition were approximately 0.5 nM for FK 506 and 5 nM for CsA after 1 hour culture (Fruman et al.1992).
KE1:
Dose-dependent interference with nuclear translocation of NFAT1 was observed with increasing CNI concentrations from 0.1 nM (Jurkat human T cells) up to 1 μM (1000 nM) using imaging flowcytometry. Higher concentrations induced cellular toxicity and resulted in cell death. Dose-dependent interference of nuclear NFAT1 translocation per CN inhibition was also observed in CD4+ T cells from healthy donors, again at maximal concentrations of 1 μM with minimum concentration of 10nM (Maguire et al. 2013).
So far, there is no evidence available that the dose response of inhibition of CN phosphatase activity is correlated with nuclear translocation of NFAT; however, the concentration ranges of CNIs for inhibition of CN phosphatase activity and nuclear translocation of NFAT seem to be the same range.

Time scale:
Inhibition of CN phosphatase activity was examined after 1 hour culture of T cells (Fruman et al.1995, Fruman et al.1992), and inhibition of nuclear translocation of NFAT was measured by imaging flowcytometry after 2 hour culture of T cells with CNI (Maguire et al. 2013).

Feedback loops:
At present, no evidence is found.

Taxonomic applicability:
CN is broadly distributed throughout the body, and the structure of CnA and CnB is highly conserved from yeasts to humans (Kincaid. 1993).
NFAT expresses in B cells, mast cells, neutrophils, granulocytes, dendritic cells, macrophages, and natural killer cells as well as T cells from humans, rodents and other mammalian species (Rao et al. 1997).
FKBP is found in a wide variety of organisms, from prokaryotes to multicellular organisms (Siekierka et al. 1989). Multiple subfamilies of FKBP have been reported, with at least eight types having been found in mammals. FKBP12 is reported to be expressed in B-cells, Langerhans cells, and mast cells as well as in T-cells of humans, mice and other mammalian species.
Cyclophilins have been found in mammals, plants, insects, fungi and bacteria. They are structurally conserved throughout evolution and all have PPIase activity (Wang P et al. 2005). They form binary complexes with their ligand cyclosporine A.
These facts indicate that CN and immunophilins are conserved among animals and plants although they show multiple physiological functions.
In addition, CNI/immunophilin complex-induced inhibition of CN phosphatase activity resulting in suppression of immune responses is found in humans and mice.

References:
- Barik, S. (2006). Immunophilins: for the love of proteins. Cellular and Molecular Life Sciences 63(24): 2889-900.
- Bierer, B.E., Holländer, G., Fruman, D. and Burakoff, S.J. (1993). Cyclosporin A and FK506: molecular mechanisms of immunosuppression and probes for transplantation biology. Current opinion in immunology 5 (5): 763-73.
- Bram, R.J., Hung, D.T., Martin, P.K., Schreiber, S.L. and Crabtree, G.R. (1993). Identification of the immunophilins capable of mediating inhibition of signal transduction by cyclosporin A and FK506: roles of calcimeurin binding and cellular location. Molecular and cellular biology 13 (8): 4760-9.
- Flanagan, W.M., Corthésy, B., Bram, R.J. and Crabtree, G.R. (1991). Nuclear association of a T-cell transcription factor blocked by FK-506 and cyclosporin A. Nature 352 (6338): 803-7.
- Fruman, D. A., Klee, C. B., Bierer, B. E. and Burakoff, S. J. (1992). Calcineurin phosphatase activity in T lymphocytes is inhibited by FK 506 and cyclosporin A. Proceedings of the National Academy of Sciences of the United States of America. 89(9):3686-90.
- Fruman, D. A., Bierer, B. E., Benes, J. E., Burakoff, S. J., Austen, K. F. and Katz, H. R. (1995). The complex of FK506-binding protein 12 and FK506 inhibits calcineurin phosphatase activity and IgE activation-induced cytokine transcripts, but not exocytosis, in mouse mast cells. Journal of Immunology.154(4):1846-51.
- Hultsch, T., Albers, M. W., Schreiber, S.L. and Hohman, R. J. (1991). Immunophilin ligands demonstrate common features of signal transduction leading to exocytosis or transcription. Proceedings of the national academic science of the United States of America. 14: 6229-6233.
- Kang, C. B., Hong, Y., Dhe-Paganon, S. and Yoon, H. S. (2008). FKBP family proteins: immunophilins with versatile biological functions. Neurosignals. 16: 318-325.
- Kincaid, R .L. (1993). Calmodulin-dependent protein phosphatases from microorganisms to man. A study in structural conservatism and biological diversity. Adv Second Messenger Phosphoprotein Res. 27:1-23.
- Klee, C. B., Draetta, G. F. and Hubbard, M. J. (1988). Calcineurin. Advances in enzymology and related areas of molecular biology. 61:149-200.
- Liu, J., Farmer, J. D. Jr., Lane, W. S., Friedman, J., Weissman, I. and Schreiber, S. L. (1991). Calcineurin is a common target of cyclophilin-cyclosporin A and FKBP-FK506 complexes. Cell. 66(4): 807-815.
- Liu, J., Albers, M. W., Wandless, T. J., Luan, S., Alberg, D. G., Belshaw, P. J., Cohen, P., MacKintosh, C., Klee, C. B. and Schreiber, S.L.. (1992). Inhibition of T cell signaling by immunophilin-ligand complexes correlates with loss of calcineurin phosphatase activity. Biochemistry. 31(16):3896-901.
- Liu, J. (1993). FK506 and cyclosporin, molecular probes for studying intracellular signal transduction. Immunology today. 14(6): 290-305.
- Maguire O, Tornatore KM, O'Loughlin KL, Venuto RC and Minderman H. (2013) Nuclear translocation of nuclear factor of activated T cells (NFAT) as a quantitative pharmacodynamic parameter for tacrolimus. Cytometry A. 83(12):1096-104.
- Matsuda, S., Koyasu, S. (2000). A second target of cyclosporin A and FK506. Tanpakushitsu kakusan koso. 45(11): 1823-1831.
- Panhans-Gross, A., Novak, N., Kraft, S. and Bieber, T. (2001). Human epidermal Langerhans' cells are targets for the immunosuppressive macrolide tacrolimus (FK506). Journal of Allergy and Clinical Immunology 107(2): 345-52.
- Rao, A., Luo, C. and Hogan, PG. (1997). Transcription factors of the NFAT family: regulation and function. Annual Review of Immunology 15: 707-47.
- Schreiber, SL. and Crabtree, GR. (1992). The mechanism of action of cyclosporin A and FK506. Immunology Today 13(4): 136-42. >
- Siekierka, JJ., Hung, SH., Poe, M., Lin, CS. and Sigal, NH. (1989). A cytosolic binding protein for the immunosuppressant FK506 has peptidyl-prolyl isomerase activity but is distinct from cyclophilin. Nature 341(6244): 755-57.
- Siekierka, JJ., Wiederrecht, G., Greulich, H., Boulton, D., Hung, SH., Cryan, J., Hodges, PJ. and Sigal, NH. (1990). The cytosolic-binding protein for the immunosuppressant FK-506 is both a ubiquitous and highly conserved peptidyl-prolyl cis-trans isomerase. Journal of Biological Chemistry 265(34): 21011-5.
- Wang, P. and Heitman, J. (2005) The cyclophilins. Genome Biology 6 (7):226.
- Zhang, B.W., Zimmer, G., Chen, J., Ladd, D., Li, E., Alt, F.W., Wiederrecht, G., Cryan, J., O'Neill, E.A., Seidman, C.E., Abbas, A.K. and Seidman, J.G. (1996). T cell responses in calcineurin A alpha-deficient mice. Journal of experimental medicine 183(2): 413-20.
- Zhu, J. and McKeon, F. (1999). NF-AT activation requires suppression of Crm1-dependent export by calcineurin. Nature. 398(6724): 256-60.